Relations of Homo sapiens RAD51 in PhosphoSitePlus, through Pathway Commons

RAD51 has its phosphorylation controlled by ABL1 [PMID 9461559, 10212258, 11684015, 15330855, 37992230, 38084915]; CHEK1 [PMID 15665856, 18317453, 34197606, 36692427]; CSNK2A1 [PMID 22325354, 24835992]; PLK1 [PMID 22325354, 24835992, 26059434, 26811421, 34197606].